A compound

Properties
  Formula: C4H9NO2
  Exact mass: 103.0633
  Mol weight: 103.1198

The compound described above: HBA
KEGG compound C11109

Cross-references
  PubChem: 13291
  ChEBI: 5588
  NIKKAJI: J26.751A
